# chorismate mutase (ARO7, UniProt P32178)

Organism: Saccharomyces cerevisiae S288C
EC: 5.4.99.5

## Reactions catalysed
Chorismate => Prephenate